One subsystem of Published model mus_musculus, a genome-scale metabolic model of an organism that the file does not name: 1 reaction.
The model file names no subsystems; reactions are grouped by the subsystem or pathway that their identifiers have in BiGG, VMH, KEGG or MetaCyc, so a group may be only a fragment of its pathway.

1. 3-Ketolactose galactohydrolase
   H2O + 3-Ketolactose ⇌ beta-D-Glucose + 3-Keto-beta-D-galactose  (cytosol)

Subsystem: lactose degradation II